DNA dC->dU-editing enzyme APOBEC-3H (gene APOBEC3H, UniProt Q6NTF7, HMDBP10683, locus 22q13.1); also called APOBEC-related protein 10, ARP-10, Apolipoprotein B mRNA-editing enzyme catalytic polypeptide-like 3H

Organism: Homo sapiens
Type: enzyme
EC: 3.5.4.38
Location: Cytoplasmic
General function: Involved in zinc ion binding
Specific function: DNA cytidine deaminase which may provide cellular innate resistance to a specific panel of genetic invaders including endogenous retroelements and a subset of viruses.
Domains: APOBEC_C; (PF05240), APOBEC_N (PF08210)

Associated metabolites
Cytidine; Water; Uridine; Ammonia

Gene Ontology
Biological process: negative regulation of retroviral genome replication; negative regulation of transposition; DNA cytosine deamination; defense response to virus
Cellular component: nucleus; cytoplasm
Function: hydrolase activity, acting on carbon-nitrogen (but not peptide) bonds, in cyclic amidines; cation binding; ion binding; zinc ion binding; metal ion binding; transition metal ion binding; hydrolase activity, acting on carbon-nitrogen (but not peptide) bonds; binding; catalytic activity; hydrolase activity
Molecular function: zinc ion binding; cytidine deaminase activity; metal ion binding

References
PMID 15489334, PMID 10591208, PMID 15461802, PMID 12683974, PMID 16571802, PMID 16920826